Reaction: UDPglucose:(S)-4-hydroxymandelonitrile beta-D-glucosyltransferase
KEGG reaction R04296

Equation:
UDP-glucose + (S)-4-Hydroxymandelonitrile <=> UDP + Dhurrin

Compounds:
  UDP (C00015, C9H14N2O12P2)
  UDP-glucose (C00029, C15H24N2O17P2)
  (S)-4-Hydroxymandelonitrile (C03742, C8H7NO2)
  Dhurrin (C05143, C14H17NO7)

Substrate-product pairs:
  UDP / UDP-glucose (RC00005)
  (S)-4-Hydroxymandelonitrile / Dhurrin (RC00397)

Pathways:
  Cyanoamino acid metabolism (map00460)
  Metabolic pathways (map01100)
  Biosynthesis of secondary metabolites (map01110)

Modules:
  Cyanogenic glycoside biosynthesis, tyrosine => dhurrin (M00369)

Enzymes:
  cyanohydrin beta-glucosyltransferase (EC 2.4.1.85)

Orthologs:
  cyanohydrin beta-glucosyltransferase (UGT85B1, K13030)

Cross-references:
  RHEA: 12856
